MNXR117908: CDP-D-xylulose reductase

Reaction: NAD(P) + CDP-D-arabinitol = NAD(P)H + CDP-D-xylulose
Not balanced or not checked.
Compounds:
- NAD(P) (MNXM137; metacycM:NAD-P-OR-NOP), C21H25N7O14P2*, charge -1, SMILES [*]O[C@@H]1[C@H](O)[C@@H](COP(=O)([O-])OP(=O)([O-])OC[C@H]2O[C@@H]([N+]3=CC=CC(C(N)=O)=C3)[C@H](O)[C@@H]2O)O[C@H]1N1C=NC2=C(N)N=CN=C21
- CDP-D-arabinitol (MNXM98002; metacycM:CPD-14117), C14H23N3O15P2, charge -2, SMILES NC1=NC(=O)N([C@@H]2O[C@H](COP(=O)([O-])OP(=O)([O-])OC[C@@H](O)[C@H](O)[C@H](O)CO)[C@@H](O)[C@H]2O)C=C1
- NAD(P)H (MNXM162231; metacycM:NADH-P-OR-NOP), C21H26N7O14P2*, charge -2, SMILES [*]O[C@@H]1[C@H](O)[C@@H](COP(=O)([O-])OP(=O)([O-])OC[C@H]2O[C@@H](N3C=CCC(C(N)=O)=C3)[C@H](O)[C@@H]2O)O[C@H]1N1C=NC2=C1N=CN=C2N
- CDP-D-xylulose (MNXM97459; metacycM:CPD-14116), C14H21N3O15P2, charge -2, SMILES NC1=NC(=O)N([C@@H]2O[C@H](COP(=O)([O-])OP(=O)([O-])OC[C@@H](O)[C@H](O)C(=O)CO)[C@@H](O)[C@H]2O)C=C1

The same reaction in each source database:
- MetaCyc RXN-13105: CDP-D-xylulose + NAD(P)H + H+ => CDP-D-arabinitol + NAD(P)+
- ModelSEED rxn23391 (CDP-D-xylulose reductase; RXN-13105.c): H+ + CDP-D-xylulose + NADH-P-OR-NOP = CDP-D-arabinitol + NAD-P-OR-NOP
